Reaction: dTDP-L-oleandrose + Avermectin A1b aglycone <-> dTDP + Avermectin A1b monosaccharide (SABIO-RK)